Role of mesothelin in cancer progressionOverexpression of mesothelin leads to higher IL-6 production by constitutively activating NFKB
The role of mesothelin in tumor progression and targeted therapy. Zhewei Tang, et al. Anticancer Agents Med Chem. ;13(2):276-280. PMC3568227, Figure 2

Role of mesothelin in cancer progressionOverexpression of mesothelin leads to higher IL-6 production by constitutively activating NF-κB. High IL-6 can trigger the transcription protein 3 (Stat3), resulting in higher expression levels of the cyclin E/cyclin-dependent kinase (CDK2) complex, as well as speeding the G1-S transition. In addition, activation of NF-κB and Stat3 may induce expression of Bcl-xl and Bcl-2 and inhibit apoptosis signaling. Mesothelin can protect cancer cells from drug-induced apoptosis by stimulating Akt phosphorylation under PI3K activation or the MAPK/ERK signaling pathway to promote the expression of anti-apoptotic genes such as Bcl-2 and Mcl-1 or inhibit the expression of pro-apoptotic factors such as Bad and Bax.

Automatic matches of the figure's words to Homo sapiens gene names (unchecked): MSLN, STAT3, BAD, BAX, CDK2
